Curated chemical-gene interactions, Comparative Toxicogenomics Database
Organism: Aedes aegypti

Interactions in context:
- the compound inhibits the reaction [Dopamine results in increased activity of DOP1R2 protein] (PMID 22292096)
- the compound inhibits the reaction [[Dopamine results in increased activity of DOP1R2 protein] which results in increased abundance of Cyclic AMP] (PMID 22292096)

Compound: Methiothepin (MeSH D008719)
